Ganglioside GD1a(NeuGc/NeuGc)(d20:0)

SwissLipids class SLM:000758415.
Synonyms: alpha-N-glycoloylneuraminosyl-(2->3)-beta-D-galactosyl-(1->3)-N-acetyl-beta-D-galactosaminyl-(1->4)-[alpha-N-glycoloylneuraminosyl-(2->3)]-beta-D-galactosyl-(1->4)-beta-D-glucosyl-(1<->1')-ceramide(d20:0)(2-)
Parent class: alpha-N-glycoloylneuraminosyl-(2->3)-beta-D-galactosyl-(1->3)-N-acetyl-beta-D-galactosaminyl-(1->4)-[alpha-N-glycoloylneuraminosyl-(2->3)]-beta-D-galactosyl-(1->4)-beta-D-glucosyl-(11')-ceramide(2-) 
Formula: C69H117N4O41R
SMILES: [C@@]1(O[C@H]2[C@H]([C@H](O[C@H]([C@@H]2O)O[C@@H]3[C@H](O[C@@H](OC[C@@H]([C@@H](CCCCCCCCCCCCCCCCC)O)NC(=O)*)[C@@H]([C@H]3O)O)CO)CO)O[C@H]4[C@@H]([C@H]([C@@H](O)[C@H](O4)CO)O[C@@H]5O[C@@H]([C@@H]([C@@H]([C@H]5O)O[C@]6(O[C@]([C@@H]([C@H](C6)O)NC(CO)=O)([C@@H]([C@@H](CO)O)O)[H])C([O-])=O)O)CO)NC(C)=O)(O[C@]([C@H](NC(=O)CO)[C@H](C1)O)([C@@H]([C@H](O)CO)O)[H])C([O-])=O
ChEBI: CHEBI:142196
Lipid structures in the class: 85